Regulator: MTCP1
Type: protein
Organism: Homo sapiens
Identifier: P56278
Protein name: Protein p13 MTCP-1

Targets:
MTCP1 up-regulates AKT (protein family) by binding. PMID 10983986
MTCP1 up-regulates AKT1 by binding. PMID 10983986
MTCP1 up-regulates AKT2 by binding. PMID 10983986
MTCP1 up-regulates AKT3 by binding. PMID 10983986